Curated chemical-gene interactions, Comparative Toxicogenomics Database
Organism: Oncorhynchus gilae apache

The compound results in decreased expression of:
- CHRM1 (PMID 9827057)

Compound: Permethrin (MeSH D026023)
